A compound

## Properties
- Formula: C12H16N2O3
- Exact mass: 236.1161
- Mol weight: 236.27

The compound described above: Hexobarbitone
KEGG compound C11723
Also called: Hexobarbital

## Comment
- Same as: D01071

## Cross-references
- CAS: 56-29-1
- PubChem: 13888
- NIKKAJI: J1.915A
